Pathway figure: PI3K/Akt signaling pathway
Paper: PIK3CA Mutations: Are They a Relevant Target in Adult Diffuse Gliomas?. Ana Tomás, et al. Int J Mol Sci. 2025 Jun;26(11). PMC12154018, F1
Text mining of the figure suggests these Homo sapiens genes: EGFR, PTEN, PDK1, TSC2, TSC1, MTOR, DEPTOR, PRR5, MLST8

Caption: Overview of the PI3K/Akt signaling pathway. Upon ligand binding, receptor tyrosine kinases (e.g., EGFR) activate Class IA PI3K. Ras can act synergistically with EGFR to enhance PI3K activation. PI3K phosphorylates PIP2 to generate PIP3, which recruits PDK1 and Akt to the plasma membrane. PDK1 and mTORC2 phosphorylate Akt at Thr308 and Ser473, respectively, leading to its full activation. Activated Akt phosphorylates several downstream targets: GSK3 and FOXO are inhibited upon phosphorylation (blunt arrows), promoting biosynthesis, cell survival, growth, and proliferation (↑). TSC2 phosphorylation inhibits the TSC1-TSC2 complex, releasing its suppression of mTORC1. Activated mTORC1 phosphorylates S6K and 4E-BP1, further enhancing cell growth and protein synthesis (↑), while inhibiting autophagy (↓). PTEN negatively regulates this pathway by dephosphorylating PIP3 to PIP2. Key alterations in this pathway that promote tumorigenesis are highlighted in green and red. 4E-BP1, eukaryotic translation initiation factor 4E-binding protein; Akt, protein kinase B; EGFR, epidermal growth factor receptor; eIF4E, eukaryotic translation initiation factor 4E; FOXO, forkhead box O; GSK3, glycogen synthase 3; mTOR, mammalian target of rapamycin; mTORC1, mammalian target of rapamycin complex 1; mTORC2, mammalian target of rapamycin complex 2; PI3K, phosphatidylinositol-4,5-bisphosphate 3-kinase; PDK1, phosphatidylinositol-dependent kinase 1; PIP2, phosphatidylinositol-4,5-bisphosphate; PIP3, phosphatidylinositol-3,4,5-triphosphate; PTEN, phosphatase and tensin homologue; S6K, ribosomal protein S6 kinase; TSC1, tuberous sclerosis complex 1; TSC2, tuberous sclerosis complex 2
